FKBP8: pathway-derived functional interactions
Reactome functional interaction network. Organism: Homo sapiens.

- FKBP8 is functionally linked, without direction, to [same complex, shared input] BCL2, CALM3.